# EHBP1
Organism: Homo sapiens
Identifier: Q8NDI1
Protein name: EH domain-binding protein 1

Regulation collected from pathway and interaction resources:
1. AR (Androgen receptor) regulates transcription of EHBP1 [HTRIdb; PMID 20610535]
2. Binding partners, no direction known: EHD2 [HPRD, LMPID; PMID 14676205]; PACSIN1 [SPIKE; PMID 20936779]

Intercellular roles and location: intracellular